Pathway: L-pyrrolysine biosynthesis
Organism: Methanosarcina barkeri (strain Fusaro / DSM 804)

Class: Amino-acid biosynthesis

Member: 3-methylornithine synthase, gene pylB (Mbar_A0838), UniProt Q46E78, EC 5.4.99.58
  L-lysine => (3R)-3-methyl-D-ornithine [RHEA:32759] PMID:38426440
  Cofactors: [4Fe-4S] cluster, S-adenosyl-L-methionine
  Evidence for the pathway: curator inference (PMID:21455182, PMID:22095926)
Member: 3-methyl-D-ornithine--L-lysine ligase, gene pylC (Mbar_A0837), UniProt Q46E79, EC 6.3.2.59
  (3R)-3-methyl-D-ornithine + L-lysine + ATP => (3R)-3-methyl-D-ornithyl-N(6)-L-lysine + ADP + phosphate + H(+) [RHEA:32763] PMID:22985965
  Cofactors: Mg(2+)
  Function: Is required for the biosynthesis of pyrrolysine (By similarity). Catalyzes the ATP-dependent ligation between (3R)-3-methyl-D-ornithine and L-lysine, leading to (3R)-3-methyl-D-ornithyl-N6-L-lysine (Probable).
  Evidence for the pathway: by similarity
Member: Pyrrolysine synthase, gene pylD (Mbar_A0835), UniProt Q46E80, EC 1.4.1.-
  (3R)-3-methyl-D-ornithyl-N(6)-L-lysine + NAD(+) => L-pyrrolysine + NH4(+) + NADH + 2 H(+) [RHEA:79083] PMID:24916332
  Evidence for the pathway: curator inference (PMID:23720358, PMID:24916332)
